Relations of Homo sapiens NUSAP1 in Comparative Toxicogenomics Database, through Pathway Commons
Gene-to-gene relations here were derived automatically, often by joining two papers through a shared chemical. They need not mean that one gene acts on the other.

NUSAP1 has its expression controlled by ESR1 [PMID 18310284]; ESR2 [PMID 18310284]; NOG [PMID 27188386].
NUSAP1 is affected by (-)-demecolcine [PMID 23649840]; 17beta-estradiol [PMID 18310284, 19167446, 23019147, 25210133]; 2,3,7,8-tetrachlorodibenzodioxine [PMID 16714409, 21570461, 21802500, 22298810, 32109520, 33387578]; 2,3-dimethoxynaphthalene-1,4-dione [PMID 19031421]; 2-palmitoylglycerol [PMID 37199045]; 3,4-dichloroaniline [PMID 24172598]; 5-azacytidine [PMID 18720364]; Arsenic Trioxide [PMID 20458559]; Copper [PMID 20971185]; Dasatinib [PMID 20579391]; Delta(9)-tetrahydrocannabinol [PMID 18454173]; Enterolactone [PMID 19167446]; FR900359 [PMID 37730182]; N-Nitrosopyrrolidine [PMID 32234424]; N-methyl-4-phenylpyridinium [PMID 24810058]; Resveratrol [PMID 19167446]; Zinc deficiency [PMID 22171008]; acrolein [PMID 32699268, 32845096]; aflatoxin B1 [PMID 20106945, 27153756]; all-trans-retinoic acid [PMID 16249480, 21934132, 33167477]; alpha-pinene [PMID 32699268]; aristolochic acid A [PMID 33212167]; azathioprine [PMID 22623647]; azoxystrobin [PMID 33512557]; benzo[a]pyrene [PMID 21569818, 21632981, 21802500, 26238291].
NUSAP1 is affected by benzo[a]pyrene diol epoxide I [PMID 20018196, 20382639]; bicalutamide [PMID 15638997]; bis(2-chloroethyl) sulfide [PMID 25102026]; bisphenol A [PMID 21786754, 25181051, 29275510, 30816183, 30903817, 32145629 and 1 more]; cadmium atom [PMID 21120746, 24376830]; caffeine [PMID 35688186]; calcitriol [PMID 21592394]; cobalt dichloride [PMID 19376846, 24386269]; copper(II) sulfate [PMID 19549813]; coumestrol [PMID 18310284, 19167446]; cyclosporin A [PMID 20106945, 21632981, 25562108, 27989131]; deoxynivalenol [PMID 31863870]; diallyl trisulfide [PMID 34995734]; dicrotophos [PMID 28302478]; diuron [PMID 24172598]; dorsomorphin [PMID 27188386]; doxorubicin [PMID 29803840, 30031762]; ethyl methanesulfonate [PMID 23649840]; folic acid [PMID 24657277]; geraniol [PMID 27683099]; irinotecan [PMID 18927307]; leflunomide [PMID 24136188, 28988120]; lipopolysaccharide [PMID 28070326]; lucanthone [PMID 21148553]; methotrexate [PMID 24657277].
NUSAP1 is affected by methyl methanesulfonate [PMID 23649840]; nickel atom [PMID 19031421]; ozone [PMID 32699268, 32845096]; palbociclib [PMID 22869556]; paracetamol [PMID 22230336]; perfluorononanoic acid [PMID 32588087]; phenylmercury acetate [PMID 26272509, 27188386]; phorbol 13-acetate 12-myristate [PMID 19031421]; phytoestrogen [PMID 18310284]; potassium dichromate [PMID 23718831]; progesterone [PMID 18070364, 21795739, 23012394, 23018184]; propanal [PMID 26079696]; quercetin [PMID 21632981]; ribonucleotide; rotenone [PMID 28374803, 33512557]; silicon dioxide [PMID 25351596, 29341224]; sodium arsenite [PMID 29301061]; sunitinib [PMID 31533062]; tert-butyl hydroperoxide [PMID 15336504]; testosterone [PMID 21592394]; tetrachloroethene [PMID 19031421]; thalidomide [PMID 18720364]; thapsigargin [PMID 22378314]; troglitazone [PMID 19140230]; tunicamycin [PMID 22378314].
NUSAP1 is affected by urethane [PMID 28818685]; valproic acid [PMID 25979313, 28001369]; volatile organic compound [PMID 32699268].